model_cgr1_July2018 (BioModels MODEL2408030004): Reactions with no subsystem (part 1 of 6)
Organism: an unnamed organism
780 reactions and 533 genes.

- L 4 Hydroxyglutamate semialdehyde + H2O + Nicotinamide adenine dinucleotide <=> L erythro 4 Hydroxyglutamate + 2 H+ + Nicotinamide adenine dinucleotide - reduced in the cytosol. 4HGLSD (EC 1.2.1, 1.2.1.88), encoded by AKG07_11325 or AKG07_10540.
- 2-Oxoglutarate + L erythro 4 Hydroxyglutamate => 4 Hydroxy 2 oxoglutarate + L-Glutamate in the cytosol. L-erythro-4-Hydroxyglutamate:2-oxoglutarate aminotransferase (EC 2.6.1.23), encoded by AKG07_08430 or AKG07_01290.
- 4 Hydroxy 2 oxoglutarate <=> Glyoxylate + Pyruvate in the cytosol. 2-dehydro-3-deoxy-phosphogluconate aldolase (EC 4.1.3.16, 4.1.3.42), encoded by AKG07_12895.
- Acetyl-CoA + Glyoxylate + H2O => Coenzyme A + H+ + L-Malate in the cytosol. malate synthase (EC 2.3.3.9), encoded by AKG07_08405.
- Fumarate + H2O <=> L-Malate in the cytosol. Fumarase (EC 4.2.1.2), encoded by AKG07_00780.
- L-Malate + Nicotinamide adenine dinucleotide <=> H+ + Nicotinamide adenine dinucleotide - reduced + Oxaloacetate in the cytosol. Malate dehydrogenase (EC 1.1.1.299, 1.1.1.37), encoded by AKG07_15395 or AKG07_15395.
- 2-Oxoglutarate + L-Aspartate <=> L-Glutamate + Oxaloacetate in the cytosol. Aspartate transaminase (EC 2.6.1.1), encoded by (AKG07_08430 or AKG07_01290) or (AKG07_08430 or AKG07_01640).
- Acetyl-CoA + L-Glutamate => N-Acetyl-L-glutamate + Coenzyme A + H+ in the cytosol. N-acetylglutamate synthase (EC 2.3.1.1), encoded by AKG07_06535 or (AKG07_06535 or AKG07_10040).
- N-Acetyl-L-glutamate + ATP => N-Acetyl-L-glutamyl 5-phosphate + ADP in the cytosol. Acetylglutamate kinase (EC 2.7.2.8), encoded by AKG07_06530 or AKG07_06530.
- N-Acetyl-L-glutamate 5-semialdehyde + Nicotinamide adenine dinucleotide phosphate + Phosphate <=> N-Acetyl-L-glutamyl 5-phosphate + H+ + Nicotinamide adenine dinucleotide phosphate - reduced in the cytosol. N-acetyl-g-glutamyl-phosphate reductase (EC 1.2.1.38), encoded by AKG07_06540 or AKG07_06540.
- N2-Acetyl-L-ornithine + L-Glutamate <=> N-Acetyl-L-glutamate + Ornithine in the cytosol. Ornithine transacetylase (EC 2.3.1.35), encoded by AKG07_06535 or AKG07_06535.
- L-Arginine + H2O <=> Ornithine + Urea in the cytosol. Arginase (EC 3.5.3.1), encoded by AKG07_01850.
- Carbamoyl phosphate + Ornithine <=> L-Citrulline + H+ + Phosphate in the cytosol. Ornithine carbamoyltransferase (EC 2.1.3.3), encoded by AKG07_06520 or AKG07_06520.
- L-Aspartate + ATP + L-Citrulline => AMP + N(omega)-(L-Arginino)succinate + H+ + Diphosphate in the cytosol. Argininosuccinate synthase (EC 6.3.4.5), encoded by AKG07_13120 or AKG07_13120.
- N(omega)-(L-Arginino)succinate <=> L-Arginine + Fumarate in the cytosol. Argininosuccinate lyase (EC 4.3.2.1), encoded by AKG07_06515 or AKG07_06515.
- L-Arginine + H+ => Agmatine + CO2 in the cytosol. Arginine decarboxylase (EC 4.1.1.19), encoded by AKG07_04960.
- Agmatine + H2O => cptrc + Ammonium in the cytosol. agmatine deiminase, encoded by AKG07_09275.
- Agmatine + H2O => Putrescine + Urea in the cytosol. agmatinase (EC 3.5.3.11), encoded by AKG07_10475.
- ATP + Bicarbonate + Urea <=> ADP + Allophanate + H+ + Phosphate in the cytosol. Urea carboxylase (EC 6.3.4.6), encoded by AKG07_14935.
- Allophanate + H2O + 3 H+ => 2 CO2 + 2 Ammonium in the cytosol. Allophanate hydrolase (EC 3.5.1.54), encoded by AKG07_14930.
- L-Arginine + ATP + TRNA(Arg) => AMP + L-Arginyl-tRNA(Arg) + Diphosphate in the cytosol. Arginyl-tRNA synthetase (EC 6.1.1.19), encoded by AKG07_02085.
- 0.004309 10-Formyltetrahydrofolate + 0.011698 [2Fe-2S] iron-sulfur cluster + 0.005849 [4Fe-4S] iron-sulfur cluster + 0.60978 L-Alanine + 0.005085 S-Adenosyl-L-methionine + 0.10195 L-Arginine + 0.18343 L-Asparagine + 0.18599 L-Aspartate + 75.8105 ATP + 0.001282 Bis-molybdopterin guanine dinucleotide + 0.008349 Biotin + 0.004952 Calcium + 0.004952 Chloride + 0.00266 Coenzyme A + 2.4e-05 Co2+ + 0.13226 CTP + 0.000674 Cu2+ + 0.08069 L-Cysteine + 0.019 DATP + 0.04 DCTP + 0.04 DGTP + 0.019 DTTP + 0.002592 Flavin adenine dinucleotide oxidized + 0.006388 Fe2+ + 0.007428 Fe3+ + 0.07 GDP-D-mannose + 0.0002 Guanosine 3'-diphosphate 5'-triphosphate + 0.1418 L-Glutamine + 0.25085 L-Glutamate + 0.55317 Glycine + 0.15419 Glycogen + 0.10035 GTP + 71.6244 H2O + 0.07991 L-Histidine + 0.24831 L-Isoleucine + 0.007 Myo-Inositol + 0.18569 Potassium + 0.13981 L-Leucine + 0.010787 Lipoate (protein bound) + 0.0708 L-Lysine + 0.12059 L-Methionine + 0.008253 Magnesium + 0.00446 5,10-Methylenetetrahydrofolate + 0.000658 Mn2+ + 7e-06 Molybdate + 0.00258 Menaquinol 7 + 0.003066 Nicotinamide adenine dinucleotide + 0.002744 Nicotinamide adenine dinucleotide phosphate + 0.012379 Ammonium + 0.000307 Nickel + 0.053 Phosphatidylethanolamine (dihexadecanoyl, n-C16:0) + 0.014 Phosphatidylethanolamine (dihexadec-9enoyl, n-C16:1) + 0.07 Peptidoglycan subunit of Escherichia coli + 0.13521 L-Phenylalanine + 0.003306 Protoheme + 0.0002 Guanosine 3',5'-bis(diphosphate) + 0.37332 L-Proline + 0.008287 Pyridoxal 5'-phosphate + 0.005397 Riboflavin + 0.21339 L-Serine + 0.002236 Siroheme + 0.004126 Sulfate + 0.004581 5,6,7,8-Tetrahydrofolate + 0.00481 Thiamine diphosphate + 0.26691 L-Threonine + 0.087643 Trehalose + 0.03275 L-Tryptophan + 0.06539 L-Tyrosine + 0.083227 UDP-N-acetyl-D-glucosamine + 0.002198 Undecaprenyl diphosphate + 0.07 UDPglucose + 0.16645 UDPgalactose + 0.07 UDP-D-galacto-1,4-furanose + 0.007 UDP-D-glucuronate + 0.17554 UTP + 0.22152 L-Valine + 0.000324 Zinc => 75.7 ADP + 76.5855 H+ + 75.7 Phosphate + 0.63585 Diphosphate + 0.24968 UDP in the cytosol. Biomass_Mcgr1, no gene assigned.
- N6-(1,2-Dicarboxyethyl)-AMP <=> AMP + Fumarate in the cytosol. Adenylsuccinate lyase (EC 4.3.2.2), encoded by AKG07_12105 or AKG07_12105.
- (S)-2-[5-Amino-1-(5-phospho-D-ribosyl)imidazole-4-carboxamido]succinate <=> 5-Amino-1-(5-Phospho-D-ribosyl)imidazole-4-carboxamide + Fumarate in the cytosol. Adenylosuccinate lyase (EC 4.3.2.2), encoded by AKG07_12105 or AKG07_12105.
- 10-Formyltetrahydrofolate + 5-Amino-1-(5-Phospho-D-ribosyl)imidazole-4-carboxamide <=> 5-Formamido-1-(5-phospho-D-ribosyl)imidazole-4-carboxamide + 5,6,7,8-Tetrahydrofolate in the cytosol. Phosphoribosylaminoimidazolecarboxamide formyltransferase (EC 2.1.2.3), encoded by AKG07_17280 or AKG07_17280.
- H2O + IMP <=> 5-Formamido-1-(5-phospho-D-ribosyl)imidazole-4-carboxamide in the cytosol. IMP cyclohydrolase (EC 2.1.2.3, 3.5.4.10), encoded by AKG07_17280 or AKG07_17280.
- 7,8-Dihydrofolate + H+ + Nicotinamide adenine dinucleotide phosphate - reduced <=> Nicotinamide adenine dinucleotide phosphate + 5,6,7,8-Tetrahydrofolate in the cytosol. Dihydrofolate reductase (EC 1.5.1.3), encoded by AKG07_02575.
- 10-Formyltetrahydrofolate + N1-(5-Phospho-D-ribosyl)glycinamide <=> N2-Formyl-N1-(5-phospho-D-ribosyl)glycinamide + H+ + 5,6,7,8-Tetrahydrofolate in the cytosol. Phosphoribosylglycinamide formyltransferase (EC 2.1.2.2), encoded by AKG07_17275 or AKG07_17275.
- ATP + N2-Formyl-N1-(5-phospho-D-ribosyl)glycinamide + L-Glutamine + H2O => ADP + 2-(Formamido)-N1-(5-phospho-D-ribosyl)acetamidine + L-Glutamate + H+ + Phosphate in the cytosol. Phosphoribosylformylglycinamidine synthase (EC 6.3.5.3), encoded by (AKG07_14865 and AKG07_13500) or (AKG07_14870 and AKG07_14865 and AKG07_13500).
- ATP + 2-(Formamido)-N1-(5-phospho-D-ribosyl)acetamidine => ADP + 5-amino-1-(5-phospho-D-ribosyl)imidazole + 2 H+ + Phosphate in the cytosol. Phosphoribosylaminoimidazole synthase (EC 6.3.3.1), encoded by AKG07_15020 or AKG07_15020.
- 5-amino-1-(5-phospho-D-ribosyl)imidazole + 2 H+ => 4-Amino-5-hydroxymethyl-2-methylpyrimidine + Glycolaldehyde + Phosphate in the cytosol. 4 amino 5 hydroxymethyl 2 methylpyrimidine synthetase, no gene assigned.
- 4-Amino-5-hydroxymethyl-2-methylpyrimidine + ATP => 4-Amino-2-methyl-5-phosphomethylpyrimidine + ADP + H+ in the cytosol. Hydroxymethylpyrimidine kinase (ATP) (EC 2.7.1.49), encoded by AKG07_06545 or AKG07_06545.
- 4-Amino-2-methyl-5-phosphomethylpyrimidine + ATP => 2-Methyl-4-amino-5-hydroxymethylpyrimidine diphosphate + ADP in the cytosol. Phosphomethylpyrimidine kinase (EC 2.7.4.7), encoded by AKG07_06545 or AKG07_06545.
- 2-Methyl-4-amino-5-hydroxymethylpyrimidine diphosphate + 4-Methyl-5-(2-phosphoethyl)-thiazole + H+ => Diphosphate + Thiamin monophosphate in the cytosol. Thiamine-phosphate diphosphorylase (EC 2.5.1.3), encoded by AKG07_06545.
- ATP + Thiamin monophosphate => ADP + Thiamine diphosphate in the cytosol. Thiamine-phosphate kinase (EC 2.7.4.16), encoded by AKG07_02980 or AKG07_02980.
- 2-Oxoglutarate + H+ + Thiamine diphosphate => CO2 + Succinate semialdehyde-thiamin diphosphate anion in the cytosol. 2-oxoglutarate decarboxylase (EC 4.1.1.71), encoded by AKG07_08910.
- Isochorismate + Succinate semialdehyde-thiamin diphosphate anion => 2-Succinyl-6-hydroxy-2,4-cyclohexadiene-1-carboxylate + Pyruvate + Thiamine diphosphate in the cytosol. 2-succinyl-6-hydroxy-2,4-cyclohexadiene 1-carboxylate synthase, encoded by AKG07_08910.
- 2-Succinyl-6-hydroxy-2,4-cyclohexadiene-1-carboxylate => H2O + O-Succinylbenzoate in the cytosol. O-succinylbenzoate-CoA synthase (EC 4.2.1.113), encoded by AKG07_16540.
- ATP + Coenzyme A + O-Succinylbenzoate => AMP + Diphosphate + O-Succinylbenzoyl-CoA in the cytosol. O-succinylbenzoate-CoA ligase (EC 6.2.1.26), encoded by AKG07_16565.
- O-Succinylbenzoyl-CoA => Coenzyme A + 1,4-Dihydroxy-2-naphthoate in the cytosol. Naphthoate synthase (EC 4.1.3.36), encoded by AKG07_16560.
- 1,4-Dihydroxy-2-naphthoate + All-trans-Heptaprenyl diphosphate => 2 Demethylmenaquinone 7 + CO2 + H+ + Diphosphate in the cytosol. DHNAOT7_2, encoded by AKG07_09020.
- 2 Demethylmenaquinone 7 + S-Adenosyl-L-methionine + Nicotinamide adenine dinucleotide phosphate - reduced => S-Adenosyl-L-homocysteine + Menaquinol 7 + Nicotinamide adenine dinucleotide phosphate in the cytosol. S adenosylmethione2 demthylmenaquinone methyltransferase  menaquinone 7, encoded by AKG07_08890.
- S-Adenosyl-L-homocysteine + H2O <=> Adenosine + L-Homocysteine in the cytosol. Adenosylhomocysteinase (EC 3.3.1.1), no gene assigned.
- Adenosine + H2O + H+ => Inosine + Ammonium in the cytosol. Adenosine deaminase (EC 3.5.4.4), encoded by AKG07_06950 or AKG07_06950.
- Inosine + Phosphate <=> Hypoxanthine + Alpha-D-Ribose 1-phosphate in the cytosol. Purine-nucleoside phosphorylase (Inosine) (EC 2.4.2.1, 2.4.2.15), encoded by AKG07_06880 or AKG07_06880.
- Hypoxanthine + 5-Phospho-alpha-D-ribose 1-diphosphate => IMP + Diphosphate in the cytosol. Hypoxanthine phosphoribosyltransferase (Hypoxanthine) (EC 2.4.2.8), encoded by AKG07_15635 or AKG07_15635.
- L-Aspartate + GTP + IMP => N6-(1,2-Dicarboxyethyl)-AMP + GDP + 2 H+ + Phosphate in the cytosol. Adenylosuccinate synthase (EC 6.3.4.4), encoded by AKG07_13195 or AKG07_13195.
- H2O + IMP + Nicotinamide adenine dinucleotide => H+ + Nicotinamide adenine dinucleotide - reduced + Xanthosine 5'-phosphate in the cytosol. IMP dehydrogenase (EC 1.1.1.205), encoded by (AKG07_17055 and AKG07_01720 and AKG07_17005) or ((AKG07_17005 or AKG07_01720) and (AKG07_17055 or AKG07_01720)).
- ATP + L-Glutamine + H2O + Xanthosine 5'-phosphate => AMP + L-Glutamate + GMP + 2 H+ + Diphosphate in the cytosol. GMP synthase (EC 6.3.5.2), encoded by AKG07_17135 or AKG07_17135.
- N2-Acetyl-L-ornithine + 2-Oxoglutarate <=> N-Acetyl-L-glutamate 5-semialdehyde + L-Glutamate in the cytosol. Acetylornithine transaminase (EC 2.6.1.11), encoded by AKG07_06525 or AKG07_06525.
- 2-Oxoglutarate + L-Alanine <=> L-Glutamate + Pyruvate in the cytosol. L-alanine transaminase (EC 2.6.1.2), encoded by AKG07_01640.
- 2-Oxoglutarate + Beta-Alanine <=> L-Glutamate + Malonate semialdehyde in the cytosol. 3-Aminopropanoate:2-oxoglutarate aminotransferase, encoded by AKG07_08375 or AKG07_10415.
- ATP + Dihydropteroate + L-Glutamate => ADP + 7,8-Dihydrofolate + H+ + Phosphate in the cytosol. Dihydrofolate synthase (EC 6.3.2.12, 6.3.2.17), encoded by AKG07_05660 or AKG07_05660.
- D-Fructose 6-phosphate + L-Glutamine <=> D-Glucosamine 6-phosphate + L-Glutamate in the cytosol. Glutamine-fructose-6-phosphate transaminase (EC 2.6.1.16), encoded by AKG07_16915 or AKG07_16915.
- D-Glucosamine 6-phosphate + H2O => D-Fructose 6-phosphate + Ammonium in the cytosol. glucosamine-6-phosphate deaminase (EC 3.5.99.6), encoded by AKG07_00035 or AKG07_17385.
- D-Mannitol 1-phosphate + Nicotinamide adenine dinucleotide <=> D-Fructose 6-phosphate + H+ + Nicotinamide adenine dinucleotide - reduced in the cytosol. Mannitol-1-phosphate 5-dehydrogenase (EC 1.1.1.17), encoded by AKG07_06925.
- D-Mannose 6-phosphate <=> D-Fructose 6-phosphate in the cytosol. Mannose-6-phosphate isomerase (EC 5.3.1.8), encoded by AKG07_01520 or AKG07_01520.
- ATP + D-Fructose 6-phosphate => ADP + D-Fructose 1,6-bisphosphate + H+ in the cytosol. Phosphofructokinase (EC 2.7.1.11), encoded by AKG07_02390 or (AKG07_13290 and AKG07_02390).
- D-Fructose 1,6-bisphosphate <=> Dihydroxyacetone phosphate + Glyceraldehyde 3-phosphate in the cytosol. Fructose-bisphosphate aldolase (EC 4.1.2.13), encoded by AKG07_00820 or AKG07_00820.
- D-Fructose 1-phosphate <=> Dihydroxyacetone phosphate + D-Glyceraldehyde in the cytosol. D-Fructose 1-phosphate D-glyceraldehyde-3-phosphate-lyase (EC 4.1.2.13), encoded by AKG07_00820.
- Glycerol 3-phosphate + Nicotinamide adenine dinucleotide phosphate <=> Dihydroxyacetone phosphate + H+ + Nicotinamide adenine dinucleotide phosphate - reduced in the cytosol. glycerol-3-phosphate dehydrogenase (NADP) (EC 1.1.1.94), encoded by AKG07_02965.
- Dihydroxyacetone phosphate + L-Glutamine + D-Ribulose 5-phosphate => L-Glutamate + 3 H2O + H+ + Phosphate + Pyridoxal 5'-phosphate in the cytosol. Pyridoxal 5-phosphate synthase, encoded by AKG07_04220 and AKG07_04225.
- ATP + L-Glutamate + Ammonium => ADP + L-Glutamine + H+ + Phosphate in the cytosol. glutamine synthetase (EC 6.3.1.2), encoded by AKG07_04510.
- Chorismate + L-Glutamine => 4-amino-4-deoxychorismate + L-Glutamate in the cytosol. 4-amino-4-deoxychorismate synthase (EC 2.6.1.85), encoded by AKG07_12790.
- 4-amino-4-deoxychorismate => 4-Aminobenzoate + H+ + Pyruvate in the cytosol. 4-aminobenzoate synthase (EC 4.1.3.38), encoded by AKG07_07925.
- 4-Aminobenzoate + 6-hydroxymethyl-dihydropterin pyrophosphate => Dihydropteroate + Diphosphate in the cytosol. Dihydropteroate synthase (EC 2.5.1.15), encoded by AKG07_15650 or AKG07_15650.
- 2 Amino 4 hydroxy 6 hydroxymethyl 7 8 dihydropteridine diphosphate + 4-Aminobenzoate => Dihydropteroate + Diphosphate in the cytosol. Dihydropteroate synthase (EC 2.5.1.15), encoded by AKG07_15650.
- 2-Oxobutanoate + H+ + Pyruvate => (S)-2-Aceto-2-hydroxybutanoate + CO2 in the cytosol. 2-aceto-2-hydroxybutanoate synthase (EC 2.2.1.6), encoded by AKG07_02775 and AKG07_02780.
- (S)-2-Aceto-2-hydroxybutanoate + H+ + Nicotinamide adenine dinucleotide phosphate - reduced <=> (R)-2,3-Dihydroxy-3-methylpentanoate + Nicotinamide adenine dinucleotide phosphate in the cytosol. Ketol-acid reductoisomerase (2-Acetolactate) (EC 1.1.1.86), encoded by AKG07_02785 or AKG07_02785.
- (R)-2,3-Dihydroxy-3-methylpentanoate => (S)-3-Methyl-2-oxopentanoate + H2O in the cytosol. Dihydroxy-acid dehydratase (2,3-dihydroxy-3-methylpentanoate) (EC 4.2.1.9), encoded by AKG07_02770.
- 2-Oxoglutarate + L-Isoleucine <=> (S)-3-Methyl-2-oxopentanoate + L-Glutamate in the cytosol. Isoleucine transaminase (EC 2.6.1.42), encoded by AKG07_02825 or (AKG07_07925 or AKG07_02825).
- (S)-3-Methyl-2-oxopentanoate + Coenzyme A + Nicotinamide adenine dinucleotide => 2-Methylbutanoyl-CoA + CO2 + Nicotinamide adenine dinucleotide - reduced in the cytosol. 2-oxoisovalerate dehydrogenase (acylating; 3-methyl-2-oxopentanoate) (EC 1.2.1, 1.2.1.25), encoded by (AKG07_00305 or AKG07_12065) and (AKG07_00310 or AKG07_12065) and (AKG07_00305 or AKG07_12070) and (AKG07_00310 or AKG07_12070) and (AKG07_12060 or AKG07_00300) and (AKG07_13210 or AKG07_04475 or AKG07_06875).
- 2-Methylbutanoyl-CoA + Flavin adenine dinucleotide oxidized => Trans-2-Methylbut-2-enoyl-CoA + Flavin adenine dinucleotide reduced in the cytosol. acyl-CoA dehydrogenase (2-Methyl-butanoyl-CoA) (EC 1.3.99.3), encoded by AKG07_03655.
- ATP + L-Glutamate => ADP + L-Glutamate 5-phosphate in the cytosol. Glutamate 5-kinase (EC 2.7.2.11), encoded by AKG07_05615 or AKG07_05615.
- L-Glutamate 5-phosphate + H+ + Nicotinamide adenine dinucleotide phosphate - reduced => L-Glutamate 5-semialdehyde + Nicotinamide adenine dinucleotide phosphate + Phosphate in the cytosol. Glutamate-5-semialdehyde dehydrogenase (EC 1.2.1.41), encoded by AKG07_05610 or AKG07_05610.
- L-Glutamate 5-semialdehyde <=> 1-Pyrroline-5-carboxylate + H2O + H+ in the cytosol. L-glutamate 5-semialdehyde dehydratase (spontaneous), spontaneous (no gene).
- 1-Pyrroline-5-carboxylate + 2 H2O + Nicotinamide adenine dinucleotide => L-Glutamate + H+ + Nicotinamide adenine dinucleotide - reduced in the cytosol. 1-pyrroline-5-carboxylate dehydrogenase (EC 1.2.1.88, 1.5.1.12), encoded by AKG07_11325 or AKG07_10540.
- 2-Oxoglutarate + H+ + Nicotinamide adenine dinucleotide phosphate - reduced + Ammonium <=> L-Glutamate + H2O + Nicotinamide adenine dinucleotide phosphate in the cytosol. Glutamate dehydrogenase (NADP) (EC 1.4.1.13, 1.4.1.3, 1.4.1.4), encoded by AKG07_00595.
- D-Glutamate <=> L-Glutamate in the cytosol. Glutamate racemase (EC 5.1.1.3), encoded by AKG07_06795 or AKG07_06795.
- ATP + L-Glutamate + TRNA (Glu) => AMP + L-Glutamyl-tRNA(Glu) + Diphosphate in the cytosol. Glutamyl-tRNA synthetase (EC 6.1.1, 6.1.1.17, 6.1.1.24), encoded by AKG07_02850.
- L-Glutamyl-tRNA(Glu) + H+ + Nicotinamide adenine dinucleotide phosphate - reduced => L-Glutamate 1-semialdehyde + Nicotinamide adenine dinucleotide phosphate + TRNA (Glu) in the cytosol. Glutamyl-tRNA reductase (EC 1.2.1.70), encoded by AKG07_11140 or AKG07_11140.
- L-Glutamate 1-semialdehyde <=> 5-Amino-4-oxopentanoate in the cytosol. Glutamate-1-semialdehyde aminotransferase (EC 5.4.3.8), encoded by AKG07_11085 or AKG07_11085.
- 2 5-Amino-4-oxopentanoate => 2 H2O + H+ + Porphobilinogen in the cytosol. Porphobilinogen synthase (EC 4.2.1.24), encoded by AKG07_11090 or AKG07_11090.
- H2O + 4 Porphobilinogen => Hydroxymethylbilane + 4 Ammonium in the cytosol. Hydroxymethylbilane synthase (EC 2.5.1.61, 4.3.1.8), encoded by AKG07_11100 or AKG07_11100.
- Hydroxymethylbilane => H2O + Uroporphyrinogen III in the cytosol. Uroporphyrinogen-III synthase (EC 4.2.1.75), encoded by AKG07_11095 or AKG07_11095.
- 2 S-Adenosyl-L-methionine + Uroporphyrinogen III => 2 S-Adenosyl-L-homocysteine + Dihydrosirohydrochlorin + H+ in the cytosol. Uroporphyrinogen methyltransferase (EC 2.1.1.107), encoded by (AKG07_04135 or AKG07_11095) or AKG07_04135.
- Co2+ + Dihydrosirohydrochlorin => Cobalt-precorrin-2 + 3 H+ in the cytosol. Sirohydrochlorin cobaltochelatase (EC 4.99.1.3), encoded by AKG07_11540.
- Dihydrosirohydrochlorin + Nicotinamide adenine dinucleotide => H+ + Nicotinamide adenine dinucleotide - reduced + Sirohydrochlorin in the cytosol. Sirohydrochlorin dehydrogenase (NAD) (EC 1.3.1.76), encoded by AKG07_04135 or AKG07_04135.
- Fe2+ + Sirohydrochlorin => 3 H+ + Siroheme in the cytosol. Sirohydrochlorin ferrochelatase (EC 4.99.1.4), encoded by AKG07_04135 or AKG07_04135.
- 4 H+ + Uroporphyrinogen III => 4 CO2 + Coproporphyrinogen III in the cytosol. Uroporphyrinogen decarboxylase (uroporphyrinogen III) (EC 4.1.1.37), encoded by AKG07_11135 or AKG07_11135.
- Coproporphyrinogen III + 2 H+ + O2 => 2 CO2 + 2 H2O + Protoporphyrinogen IX in the cytosol. Coproporphyrinogen oxidase (O2 required) (EC 1.3.3.3), encoded by AKG07_05450.
- 1.5 O2 + Protoporphyrinogen IX => 3 H2O + Protoporphyrin in the cytosol. Protoporphyrinogen oxidase (aerobic) (EC 1.3.3.4), encoded by AKG07_11125 or AKG07_11125.
- Fe2+ + Protoporphyrin => 2 H+ + Protoheme in the cytosol. Ferrochelatase (EC 4.99.1.1), encoded by AKG07_03550 or AKG07_03550.
- 2 S-Adenosyl-L-methionine + Coproporphyrinogen III => 2 CO2 + 2 5'-Deoxyadenosine + 2 L-Methionine + Protoporphyrinogen IX in the cytosol. Oxygen Independent coproporphyrinogen-III oxidase (EC 1.3.98.3, 1.3.99.22), encoded by AKG07_05450.
- 5'-Deoxyadenosine + H2O => 5'-deoxyribose + Adenine in the cytosol. 5'-deoxyadenosine nuclosidase, no gene assigned.
- Adenine + 5-Phospho-alpha-D-ribose 1-diphosphate => AMP + Diphosphate in the cytosol. Adenine phosphoribosyltransferase (EC 2.4.2.7, 2.4.2.8), encoded by AKG07_14875 or AKG07_14875.
- Adenosine + Phosphate <=> Adenine + Alpha-D-Ribose 1-phosphate in the cytosol. Purine-nucleoside phosphorylase (Adenosine) (EC 2.4.2.1), encoded by AKG07_06880 or AKG07_06880.
- Deoxyadenosine + Phosphate <=> 2-Deoxy-D-ribose 1-phosphate + Adenine in the cytosol. Purine-nucleoside phosphorylase (Deoxyadenosine) (EC 2.4.2.1), encoded by AKG07_06880 or AKG07_06880.
- Deoxyuridine + Phosphate <=> 2-Deoxy-D-ribose 1-phosphate + Uracil in the cytosol. deoxyuridine phosphorylase (EC 2.4.2.1, 2.4.2.2, 2.4.2.3), encoded by AKG07_06955.
- 2-Deoxy-D-ribose 1-phosphate <=> 2-Deoxy-D-ribose 5-phosphate in the cytosol. phosphopentomutase 2 (deoxyribose) (EC 5.4.2.7), encoded by AKG07_10145.
- 2-Deoxy-D-ribose 5-phosphate => Acetaldehyde + Glyceraldehyde 3-phosphate in the cytosol. Deoxyribose-phosphate aldolase (EC 4.1.2.4), encoded by AKG07_05790 or AKG07_05790.
- Ethanol + Nicotinamide adenine dinucleotide <=> Acetaldehyde + H+ + Nicotinamide adenine dinucleotide - reduced in the cytosol. alcohol dehydrogenase (ethanol) (EC 1.1.1.1, 1.1.1.71), encoded by AKG07_14110.
- Ethanol + Nicotinamide adenine dinucleotide phosphate <=> Acetaldehyde + H+ + Nicotinamide adenine dinucleotide phosphate - reduced in the cytosol. alcohol dehydrogenase (ethanol, NADP) (EC 1.1.1.1, 1.1.1.184, 1.1.1.2), encoded by AKG07_15245.
- Acetaldehyde + H2O + Nicotinamide adenine dinucleotide => Acetate + 2 H+ + Nicotinamide adenine dinucleotide - reduced in the cytosol. aldehyde dehydrogenase (acetaldehyde, NAD) (EC 1.2.1.3, 1.2.1.5), encoded by AKG07_05785 or AKG07_12550 or AKG07_14035.
- Acetate + ATP <=> Acetyl phosphate + ADP in the cytosol. Acetate kinase (EC 2.7.2.1, 2.7.2.15), encoded by AKG07_08135 or AKG07_08135.
- Acetyl-CoA + Phosphate <=> Acetyl phosphate + Coenzyme A in the cytosol. Phosphotransacetylase (EC 2.3.1.8), encoded by AKG07_08140 or AKG07_08140.
- Acetate + ATP + Coenzyme A => Acetyl-CoA + AMP + Diphosphate in the cytosol. Acetyl-CoA synthetase (EC 6.2.1.1), encoded by (AKG07_08035 or AKG07_05955) or (AKG07_08035 or AKG07_05955).
- 2 Acetyl-CoA <=> Acetoacetyl-CoA + Coenzyme A in the cytosol. Acetyl-CoA C-acetyltransferase (EC 2.3.1.9), encoded by (AKG07_02745 or AKG07_04340 or AKG07_10620) or AKG07_02745.
- Acetoacetyl-CoA + H+ + Nicotinamide adenine dinucleotide - reduced <=> (S)-3-Hydroxybutanoyl-CoA + Nicotinamide adenine dinucleotide in the cytosol. 3-hydroxyacyl-CoA dehydrogenase (acetoacetyl-CoA) (EC 1.1.1.35), encoded by AKG07_11015.
- (S)-3-Hydroxybutanoyl-CoA <=> Crotonoyl-CoA + H2O in the cytosol. 3-hydroxyacyl-CoA dehydratase (3-hydroxybutanoyl-CoA) (EC 4.2.1.150, 4.2.1.17, 4.2.1.55), encoded by AKG07_00195.
- Butanoyl-CoA + Flavin adenine dinucleotide oxidized <=> Crotonoyl-CoA + Flavin adenine dinucleotide reduced in the cytosol. acyl-CoA dehydrogenase (butanoyl-CoA) (EC 1.3.3.6, 1.3.8.1, 1.3.8.7), encoded by AKG07_03655 or AKG07_15155.
- Acetoacetate + Succinyl-CoA <=> Acetoacetyl-CoA + Succinate in the cytosol. 3-oxoacid CoA-transferase (Succinyl-CoA: acetoacetate) (EC 2.8.3.5), encoded by (AKG07_02740 and AKG07_02735) or (AKG07_02740 and AKG07_02735).
- Fumarate + Menaquinol 7 <=> Menaquinone 7 + Succinate in the cytosol. FRD2_mq7, encoded by AKG07_16075 and AKG07_06990 and AKG07_06995.
- (S)-Dihydroorotate + Menaquinone 7 => Menaquinol 7 + Orotate in the cytosol. DHORD5_mq7, encoded by AKG07_06060.
- Orotidine 5'-phosphate + Diphosphate <=> Orotate + 5-Phospho-alpha-D-ribose 1-diphosphate in the cytosol. Orotate phosphoribosyltransferase (EC 2.4.2.10), encoded by AKG07_11260 or AKG07_11260.
- Anthranilate + 5-Phospho-alpha-D-ribose 1-diphosphate => Diphosphate + N-(5-Phospho-D-ribosyl)anthranilate in the cytosol. Anthranilate phosphoribosyltransferase (EC 2.4.2.18), encoded by AKG07_05990 or AKG07_05990.
- N-(5-Phospho-D-ribosyl)anthranilate => 1-(2-Carboxyphenylamino)-1-deoxy-D-ribulose 5-phosphate in the cytosol. Phosphoribosylanthranilate isomerase (irreversible) (EC 5.3.1.24), encoded by AKG07_06640 or AKG07_06640.
- 1-(2-Carboxyphenylamino)-1-deoxy-D-ribulose 5-phosphate + H+ => C'-(3-Indolyl)-glycerol 3-phosphate + CO2 + H2O in the cytosol. Indole-3-glycerol-phosphate synthase (EC 4.1.1.48), encoded by AKG07_03940 or AKG07_03940.
- C'-(3-Indolyl)-glycerol 3-phosphate + L-Serine => Glyceraldehyde 3-phosphate + H2O + L-Tryptophan in the cytosol. Tryptophan synthase (indoleglycerol phosphate) (EC 4.2.1.20), encoded by (AKG07_03930 and AKG07_03935) or (AKG07_03930 and AKG07_03935).
- Glyceraldehyde 3-phosphate + H+ + Pyruvate => CO2 + 1-deoxy-D-xylulose 5-phosphate in the cytosol. 1-deoxy-D-xylulose 5-phosphate synthase (EC 2.2.1.7), encoded by AKG07_04380 or AKG07_04380.
- 1-deoxy-D-xylulose 5-phosphate + H+ + Nicotinamide adenine dinucleotide phosphate - reduced => 2-C-methyl-D-erythritol 4-phosphate + Nicotinamide adenine dinucleotide phosphate in the cytosol. 1-deoxy-D-xylulose reductoisomerase (EC 1.1.1.267), encoded by AKG07_02260 or AKG07_02260.
- 2-C-methyl-D-erythritol 4-phosphate + CTP + H+ => 4-(cytidine 5'-diphospho)-2-C-methyl-D-erythritol + Diphosphate in the cytosol. 2-C-methyl-D-erythritol 4-phosphate cytidylyltransferase (EC 2.7.7.60), encoded by AKG07_07830 or AKG07_07830.
- 4-(cytidine 5'-diphospho)-2-C-methyl-D-erythritol + ATP => 2-phospho-4-(cytidine 5'-diphospho)-2-C-methyl-D-erythritol + ADP + H+ in the cytosol. 4-(cytidine 5'-diphospho)-2-C-methyl-D-erythritol kinase (EC 2.7.1.148), encoded by AKG07_07185 or AKG07_07185.